Enzyme: Transferred to 5.4.2.2
EC 2.7.5.1
Class: Transferases > Transferring phosphorus-containing groups > Phosphotransferases with regeneration of donors, apparently catalysing intramolecular transfers (deleted sub-subclass)

[Comment]
Transferred entry: phosphoglucomutase. Now EC 5.4.2.2, phosphoglucomutase

[History]
EC 2.7.5.1 created 1961, deleted 1984
